Meis1 (MGI:MGI:104717)
Organism: Mus musculus
Type: Gene Ontology causal activity model

Annotated activities:
- Meis1 has DNA binding [direct assay: PMID 9343407]
- Meis1 has DNA-binding transcription factor activity, RNA polymerase II-specific [direct assay: PMID 10373562]
- Meis1 has RNA polymerase II cis-regulatory region sequence-specific DNA binding [direct assay: PMID 9405651]
- Meis1 has RNA polymerase II cis-regulatory region sequence-specific DNA binding; input Krt19 [direct assay: PMID 17056599]
- Meis1 has RNA polymerase II cis-regulatory region sequence-specific DNA binding; input Pax6 [direct assay: PMID 12183364]
- Meis1 has chromatin binding; input Efnb2 [direct assay: PMID 19268698]
- Meis1 acts causally upstream of or within hemopoiesis (results in development of liver) [mutant phenotype: PMID 14713950]
- Meis1 acts causally upstream of or within negative regulation of neuron differentiation [genetic interaction: PMID 18164701]
- Meis1 acts causally upstream of or within locomotory behavior [mutant phenotype: PMID 24642863]
- Meis1 acts causally upstream of or within lens morphogenesis in camera-type eye [mutant phenotype: PMID 14713950]
- Meis1 acts causally upstream of or within angiogenesis [mutant phenotype: PMID 14713950]
- Meis1 acts causally upstream of or within blood vessel morphogenesis [mutant phenotype: PMID 15882575]
- Meis1 acts causally upstream of or within megakaryocyte development [mutant phenotype: PMID 20203303]
- Meis1 acts causally upstream of or within definitive hemopoiesis (occurs in liver) [mutant phenotype: PMID 15882575]
- Meis1 acts causally upstream of or within regulation of transcription by RNA polymerase II [curator inference: PMID 10373562]
- Meis1 acts causally upstream of or within regulation of DNA-templated transcription [direct assay: PMID 12183364]
- Meis1 has protein binding; input Hoxa9 [physical interaction: PMID 9343407]
- Meis1 has protein binding; input Hoxa13 [physical interaction: PMID 15617687]
- Meis1 has protein binding; input Pbx1 [physical interaction: PMID 9315626]
- Meis1 has protein binding; input Hoxb13 [physical interaction: PMID 9343407]
- Meis1 has protein binding; input Pknox1 [physical interaction: PMID 10373562]
- Meis1 has protein binding; input Pbx3 [physical interaction: PMID 15466398]
- Meis1 has protein binding; input Hoxd12 [physical interaction: PMID 9343407]
- Meis1 has protein binding; input Pdx1 [physical interaction: PMID 17056599]
- Meis1 has sequence-specific DNA binding; input Pax6 [genetic interaction: PMID 17049510]
- Meis1 has sequence-specific DNA binding; input Six2 [direct assay: PMID 15634706]
Other statements:
- Meis1 (located in nucleus (part of islets of Langerhans)) [direct assay: PMID 21059917]
- Meis1 (located in nucleus (part of mesenchymal stem cell; part of cervix uteri)) [direct assay: PMID 15617687]
- Meis1 (located in nucleus (part of midbrain)) [direct assay: PMID 17178831]
- Meis1 (located in nucleus (part of pancreas primordium; part of mesenchymal stem cell)) [direct assay: PMID 17049510]
- Meis1 (located in nucleus (part of telencephalon)) [direct assay: PMID 10842069]
- Meis1 (located in nucleus (part of vagina; part of mesenchymal stem cell)) [direct assay: PMID 15617687]
- Meis1 (located in nucleus) [direct assay: PMID 9315626]
- Meis1 (part of transcription regulator complex) [direct assay: PMID 9343407]